MNXR160931: Phospholipase A2 (16:0/18:0) (phosphatidylcholine)

Reaction: 1-16:0-2-lysophosphatidylcholine + octadecanoate = Phosphatidylcholine(16:0/18:0) + H2O
Not balanced or not checked.

The same reaction in each source database:
- BiGG PLA2PC_PALM_STC_c (Phospholipase A2 (16:0/18:0) (phosphatidylcholine)): H+ + Octadecanoate (n-C18:0) + 1-16:0-2-lysophosphatidylcholine = H2O H2O + Phosphatidylcholine(16:0/18:0)
